Organism: Homo sapiens

Receptors in cell-cell communication lists:
FZD1+LRP6: listed by CellCall (via LIANA), CellChatDB (via LIANA), CellChatDB v2, Cellinker (via LIANA), LIANA consensus, OmniPath ligrecextra; WNT signalling; secreted signaling; KEGG: hsa04310; PMID 23209147
FZD10+LRP6: listed by CellCall (via LIANA), CellChatDB (via LIANA), CellChatDB v2, Cellinker (via LIANA), LIANA consensus, OmniPath ligrecextra; WNT signalling; secreted signaling; KEGG: hsa04310; PMID 23209147
FZD2+LRP6: listed by CellCall (via LIANA), CellChatDB (via LIANA), CellChatDB v2, Cellinker (via LIANA), LIANA consensus, OmniPath ligrecextra; WNT signalling; secreted signaling; KEGG: hsa04310; PMID 23209147
FZD3+LRP6: listed by CellCall (via LIANA), CellChatDB (via LIANA), CellChatDB v2, Cellinker (via LIANA), LIANA consensus, OmniPath ligrecextra; WNT signalling; secreted signaling; KEGG: hsa04310; PMID 23209147
FZD4+LRP6: listed by CellCall (via LIANA), CellChatDB (via LIANA), CellChatDB v2, Cellinker (via LIANA), LIANA consensus, OmniPath ligrecextra; WNT signalling; secreted signaling; KEGG: hsa04310; PMID 23209147
FZD5+LRP6: listed by CellCall (via LIANA), CellChatDB (via LIANA), CellChatDB v2, Cellinker (via LIANA), LIANA consensus, OmniPath ligrecextra; WNT signalling; secreted signaling; KEGG: hsa04310; PMID 23209147
FZD6+LRP6: listed by CellCall (via LIANA), CellChatDB (via LIANA), CellChatDB v2, Cellinker (via LIANA), LIANA consensus, OmniPath ligrecextra; WNT signalling; secreted signaling; KEGG: hsa04310; PMID 23209147
FZD7+LRP6: listed by CellCall (via LIANA), CellChatDB (via LIANA), CellChatDB v2, Cellinker (via LIANA), LIANA consensus, OmniPath ligrecextra; WNT signalling; secreted signaling; KEGG: hsa04310; PMID 23209147
FZD8+LRP6: listed by CellCall (via LIANA), CellChatDB (via LIANA), CellChatDB v2, Cellinker (via LIANA), LIANA consensus, OmniPath ligrecextra; WNT signalling; secreted signaling; KEGG: hsa04310; PMID 23209147
FZD9+LRP6: listed by CellCall (via LIANA), CellChatDB (via LIANA), CellChatDB v2, Cellinker (via LIANA), LIANA consensus, OmniPath ligrecextra; WNT signalling; secreted signaling; KEGG: hsa04310; PMID 23209147
FZD1+LRP5: listed by CellCall (via LIANA), CellChatDB (via LIANA), CellChatDB v2, LIANA consensus, OmniPath ligrecextra; WNT signalling; secreted signaling; KEGG: hsa04310; PMID 23209147
FZD10+LRP5: listed by CellCall (via LIANA), CellChatDB (via LIANA), CellChatDB v2, LIANA consensus, OmniPath ligrecextra; WNT signalling; secreted signaling; KEGG: hsa04310; PMID 23209147
FZD2+LRP5: listed by CellCall (via LIANA), CellChatDB (via LIANA), CellChatDB v2, LIANA consensus, OmniPath ligrecextra; WNT signalling; secreted signaling; KEGG: hsa04310; PMID 23209147
FZD3+LRP5: listed by CellCall (via LIANA), CellChatDB (via LIANA), CellChatDB v2, LIANA consensus, OmniPath ligrecextra; WNT signalling; secreted signaling; KEGG: hsa04310; PMID 23209147
FZD4+LRP5: listed by CellCall (via LIANA), CellChatDB (via LIANA), CellChatDB v2, LIANA consensus, OmniPath ligrecextra; WNT signalling; secreted signaling; KEGG: hsa04310; PMID 23209147
FZD5+LRP5: listed by CellCall (via LIANA), CellChatDB (via LIANA), CellChatDB v2, LIANA consensus, OmniPath ligrecextra; WNT signalling; secreted signaling; KEGG: hsa04310; PMID 23209147
FZD6+LRP5: listed by CellCall (via LIANA), CellChatDB (via LIANA), CellChatDB v2, LIANA consensus, OmniPath ligrecextra; WNT signalling; secreted signaling; KEGG: hsa04310; PMID 23209147
FZD7+LRP5: listed by CellCall (via LIANA), CellChatDB (via LIANA), CellChatDB v2, LIANA consensus, OmniPath ligrecextra; WNT signalling; secreted signaling; KEGG: hsa04310; PMID 23209147
FZD8+LRP5: listed by CellCall (via LIANA), CellChatDB (via LIANA), CellChatDB v2, LIANA consensus, OmniPath ligrecextra; WNT signalling; secreted signaling; KEGG: hsa04310; PMID 23209147
FZD9+LRP5: listed by CellCall (via LIANA), CellChatDB (via LIANA), CellChatDB v2, LIANA consensus, OmniPath ligrecextra; WNT signalling; secreted signaling; KEGG: hsa04310; PMID 23209147
FZD4 (Frizzled-4): listed by CellCall (via LIANA), CellTalkDB, ConnectomeDB2025, NicheNet v2; PMID 31618077
FZD7 (Frizzled-7): listed by CellCall (via LIANA), ConnectomeDB2025, NicheNet v2, connectomeDB2020; secreted ligand; inferred from the human pair; PMID 27122540
LRP6 (Low-density lipoprotein receptor-related protein 6): listed by CellCall (via LIANA), Cellinker (via LIANA), ConnectomeDB2025, NicheNet v2; PMID 20713706, 33545636
FZD1 (Frizzled-1): listed by Kirouac 2010 (via LIANA), NicheNet v2, OmniPath ligrecextra; stimulation; PMID 12857724, 8717036
LRP5 (Low-density lipoprotein receptor-related protein 5): listed by CellCall (via LIANA), Cellinker (via LIANA), NicheNet v2
CER1 (Cerberus): listed by CellPhoneDB v5; Signaling by WNT inhibition; ligand-ligand; inhibitory; PMID 10067895
FRZB (Secreted frizzled-related protein 3): listed by CellPhoneDB v5; Signaling by WNT inhibition; ligand-ligand; inhibitory; PMID 12775774
FZD10 (Frizzled-10): listed by NicheNet v2
FZD2 (Frizzled-2): listed by NicheNet v2
FZD3 (Frizzled-3): listed by NicheNet v2
FZD5 (Frizzled-5): listed by NicheNet v2
FZD6 (Frizzled-6): listed by NicheNet v2
FZD8 (Frizzled-8): listed by NicheNet v2
FZD9 (Frizzled-9): listed by NicheNet v2
LRP5+FZD1: listed by CellPhoneDB v5; Signaling by WNT; ligand-receptor; PMID 24532711
LRP5+FZD10: listed by CellPhoneDB v5; Signaling by WNT; ligand-receptor; PMID 24532711
LRP5+FZD2: listed by CellPhoneDB v5; Signaling by WNT; ligand-receptor; PMID 24532711
LRP5+FZD3: listed by CellPhoneDB v5; Signaling by WNT; ligand-receptor; PMID 24532711
LRP5+FZD4: listed by CellPhoneDB v5; Signaling by WNT; ligand-receptor; PMID 24532711
LRP5+FZD5: listed by CellPhoneDB v5; Signaling by WNT; ligand-receptor; PMID 24532711
LRP5+FZD6: listed by CellPhoneDB v5; Signaling by WNT; ligand-receptor; PMID 24532711
LRP5+FZD7: listed by CellPhoneDB v5; Signaling by WNT; ligand-receptor; PMID 24532711
LRP5+FZD8: listed by CellPhoneDB v5; Signaling by WNT; ligand-receptor; PMID 24532711
LRP5+FZD9: listed by CellPhoneDB v5; Signaling by WNT; ligand-receptor; PMID 24532711
LRP6+FZD1: listed by CellPhoneDB v5; Signaling by WNT; ligand-receptor; PMID 24532711
LRP6+FZD10: listed by CellPhoneDB v5; Signaling by WNT; ligand-receptor; PMID 24532711
LRP6+FZD2: listed by CellPhoneDB v5; Signaling by WNT; ligand-receptor; PMID 24532711
LRP6+FZD3: listed by CellPhoneDB v5; Signaling by WNT; ligand-receptor; PMID 24532711
LRP6+FZD4: listed by CellPhoneDB v5; Signaling by WNT; ligand-receptor; PMID 24532711
LRP6+FZD5: listed by CellPhoneDB v5; Signaling by WNT; ligand-receptor; PMID 24532711
LRP6+FZD6: listed by CellPhoneDB v5; Signaling by WNT; ligand-receptor; PMID 24532711
LRP6+FZD7: listed by CellPhoneDB v5; Signaling by WNT; ligand-receptor; PMID 24532711
LRP6+FZD8: listed by CellPhoneDB v5; Signaling by WNT; ligand-receptor; PMID 24532711
LRP6+FZD9: listed by CellPhoneDB v5; Signaling by WNT; ligand-receptor; PMID 24532711
SFRP1 (Secreted frizzled-related protein 1): listed by CellPhoneDB v5; Signaling by WNT inhibition; ligand-ligand; inhibitory; PMID 12775774
SFRP2 (Secreted frizzled-related protein 2): listed by CellPhoneDB v5; Signaling by WNT inhibition; ligand-ligand; inhibitory; PMID 12775774
SFRP4 (Secreted frizzled-related protein 4): listed by CellPhoneDB v5; Signaling by WNT inhibition; ligand-ligand; inhibitory; PMID 12775774
SFRP5 (Secreted frizzled-related protein 5): listed by CellPhoneDB v5; Signaling by WNT inhibition; ligand-ligand; inhibitory; PMID 12775774
WIF1 (Wnt inhibitory factor 1): listed by CellPhoneDB v5; Signaling by WNT inhibition; ligand-ligand; inhibitory; PMID 12775774

Ligand: WNT6
Protein name: Protein Wnt-6